Proposed model for nodulation signaling and modulation by Bradryhizobium elkanii type III effector Bel2-5
Rhizobia use a pathogenic-like effector to hijack leguminous nodulation signalling. Safirah Tasa Nerves Ratu, et al. Sci Rep. 2021;11:2034. PMC7820406, F7

Proposed model for nodulation signaling and modulation by Bradryhizobium elkanii type III effector Bel2-5. A soybean root-derived genistein induces the production of Nod factors (NFs) in B. elkanii. Recognition of NFs by NF receptors triggers a signaling cascade leading to nodulation. The genistein also induces B. elkanii to inject effector proteins into soybean cells. NopL suppress plant defense responses by modulating the MAPK cascade. The ErnA effector triggers nodule organogenesis by a yet unknown mechanism. Bel2-5 effector likely interferes with the nodulation signaling pathway at least at two levels: (1) by modulating cytokinin biosynthesis-related genes that promoting nodule organogenesis and (2) by repressing ethylene biosynthesis-related genes and host-dependent defence responses that are deleterious to the bacterial infection. It should be noted that these DEGs may contain secondary and tertiary indirect effects as well as Bel2-5 direct effects.
